Target: PRKAA2
Organism: Homo sapiens
Identifier: P54646
Protein name: 5'-AMP-activated protein kinase catalytic subunit alpha-2

Regulation collected from pathway and interaction resources:
CAMKK2 (Calcium/calmodulin-dependent protein kinase kinase 2) activates PRKAA2 [ACSN, HINT, KEGG, PhosphoSite, REACH, SIGNOR, Wang, dbPTM, iPTMnet; PMID 15509864, 15980064, 16054095, 16054096, 17244528, 18692468, 19197243, 20562859, 33961781, 12413941, 15465812, 16051629, 20538596, 21228273, 22304913, 22561688, 23612973, 23716691, 23863464, 24959379, 25065674, 25937278, 33502468, 33675805, 34044797, 34064003, 34216621, 34253170, 34290400, 34421352, 34673141, 34787456, 19958286, 31983283]
PRKAG1 (5'-AMP-activated protein kinase subunit gamma-1) activates PRKAA2 [HINT, HPRD, HuRI, IntAct, Lit-BM-17, SIGNOR, Wang; PMID 10698692, 20562859, 24352254, 26952388, 29657085, 32707033, 33961781, 35552369, 9224708, 25416956, 31515488, 32296183, 17012231, 26186194, 16054041]
STK11 (Serine/threonine-protein kinase STK11) activates PRKAA2 [ACSN, HINT, HPRD, KEGG, Kinexus, REACH, Reactome, SIGNOR, Wang, dbPTM, iPTMnet; PMID 15509864, 19197243, 20160076, 8910387, 14985505, 19274086, 10642499, 12413941, 12764152, 14614828, 14976552, 31983283, 15980064]
MAP3K7 (Mitogen-activated protein kinase kinase kinase 7) activates PRKAA2 [ACSN, HPRD, KEGG, PhosphoSite, iPTMnet, phosphoELM; PMID 15509864, 15980064, 16054095, 16054096, 17244528, 18692468, 19197243]
EEF2K (Eukaryotic elongation factor 2 kinase) acts on PRKAA2 [HINT, HPRD, PhosphoPoint; PMID 11171059, 11500364, 14709557, 15024086]
PRKAA1 (5'-AMP-activated protein kinase catalytic subunit alpha-1) acts on PRKAA2 [HINT, PhosphoSite, Wang; PMID 20562859, 20801214, 10642499]
PRKAA2 (5'-AMP-activated protein kinase catalytic subunit alpha-2) acts on PRKAA2 [HINT, PhosphoSite; PMID 20562859, 24352254, 10642499]
ULK1 (Serine/threonine-protein kinase ULK1) inhibits PRKAA2 [HINT, SIGNOR; PMID 20562859, 21072212, 21460634]
AKT1 (RAC-alpha serine/threonine-protein kinase) acts on PRKAA2 [Kinexus, iPTMnet; PMID 12764152]
ATM (Serine-protein kinase ATM) activates PRKAA2 [SIGNOR; PMID 23871434]
FYN (Tyrosine-protein kinase Fyn) inhibits PRKAA2 [PhosphoSite, REACH, SIGNOR; PMID 27626315]
LEP (Leptin) activates PRKAA2 [HPRD, Wang; PMID 11797013]
PPP2CA (Serine/threonine-protein phosphatase 2A catalytic subunit alpha isoform) acts on PRKAA2 [Kinexus; PMID 12413941]
PRKACA (cAMP-dependent protein kinase catalytic subunit alpha) inhibits PRKAA2 [KEGG, SIGNOR, iPTMnet; PMID 19942859]
SRC (Proto-oncogene tyrosine-protein kinase Src) inhibits PRKAA2 [SIGNOR; PMID 34673141]
ULK2 (Serine/threonine-protein kinase ULK2) inhibits PRKAA2 [SIGNOR; PMID 21460634]
Signalling regulators without a cited paper, each activates PRKAA2: CAMKK1, LEPR [Wang]; NR2C2 [KEGG]
Signalling regulators without a cited paper, each acts on PRKAA2: PLK1 [PhosphoSite]
AR (Androgen receptor) regulates transcription of PRKAA2 [HTRIdb; PMID 20610535]
E2F4 (Transcription factor E2F4) regulates transcription of PRKAA2 [HTRIdb; PMID 17531812]
hsa-miR-124-3p targets the mRNA of PRKAA2 [miRTarBase; PMID 33681194]
hsa-miR-27a targets the mRNA of PRKAA2 [miRTarBase; PMID 27779715]
16760280 activates PRKAA2 [SIGNOR; PMID 19491292]
Phosphorylation at Thr172 by STK11 [KEA, PhosphoSite, REACH, Reactome, SIGNOR, dbPTM; PMID 12413941, 14614828, 14976552, 15980064, 19958286, 31983283]; CAMKK2 [KEA, PhosphoSite, REACH, Reactome, SIGNOR, dbPTM; PMID 12413941, 14614828, 14976552, 15980064, 19958286, 31983283]; ATM [PhosphoSite, SIGNOR; PMID 23871434]; PPP2CA [KEA; PMID 12413941]; PRKAA1 [KEA; PMID 10642499]; PRKAA2 [KEA; PMID 10642499]; MAP3K7 [HPRD, PhosphoSite, phosphoELM]; PLK1 [PhosphoSite]
Phosphorylation at Ser173 by PRKACA [SIGNOR; PMID 19942859]
Phosphorylation at Tyr179 by SRC [SIGNOR; PMID 34673141]
Phosphorylation at Thr258 by STK11 [KEA; PMID 12764152]
Phosphorylation at Tyr436 by FYN [PhosphoSite, REACH, SIGNOR; PMID 27626315]
Phosphorylation at Ser491 by STK11 [KEA; PMID 12764152]; AKT1 [KEA; PMID 12764152]
Binding partners, no direction known: ABI2 [HuRI, IntAct; PMID 25416956, 29892012]; AMOT [HINT, HuRI; PMID 20562859]; MTUS2 [HuRI, IntAct; PMID 30886144, 32296183]; PRKAB2 [HINT, HuRI, IntAct, Lit-BM-17, Wang; PMID 19616115, 20562859, 29657085, 32707033, 33961781, 24722188, 25416956, 32296183, 17012231]; PRKAG2 [HINT, Wang; PMID 20562859, 32707033, 33961781]; REL [HuRI, IntAct; PMID 30886144, 32296183]; TLE5 [HuRI, InnateDB; PMID 25416956]

Intercellular roles and location: intracellular, receptor
NetPath pathways: Brain-derived neurotrophic factor (BDNF); Corticotropin-releasing hormone (CRH); Epidermal growth factor receptor (EGFR); Follicle-stimulating hormone (FSH); Ghrelin; Leptin; Receptor activator of nuclear factor kappa-B ligand (RANKL)